Target: SMARCD2
Organism: Homo sapiens
Identifier: Q92925
Protein name: SWI/SNF-related matrix-associated actin-dependent regulator of chromatin subfamily D member 2

Regulation collected from pathway and interaction resources:
1. Signalling regulators without a cited paper, each acts on SMARCD2: ATM [SPIKE]
2. Binding partners, no direction known: ARID1A [HINT, IntAct; PMID 34591612, 35271311, 30021884]; RELB [HINT, SPIKE; PMID 14743216, 33961781, 17145710]; UNKL [Lit-BM-17, SPIKE; PMID 20148946]; XRN1 [HPRD, SPIKE; PMID 15231747]

Intercellular roles and location: intracellular